DLL1 (delta-like 1 (Drosophila))
Signalling relations curated in SPIKE. Organism: Homo sapiens.

Member of: Notch Ligands (family)
Upstream: NOTCH1 inhibits (-) DLL1 by physical interaction [Hawkins 2004, PMID 15358736]
Upstream: MIR34A inhibits (-) DLL1. activity assay [Lewis 2003, PMID 14697198]
Upstream: MFNG regulates (effect not stated) DLL1 by glycosylation [Panin 2002, PMID 12036964]
Interacts with: JAG2 [PMID 16141228]; TAF1 (IP) [PMID 16713569]; NOTCH1 [PMID 11006133, 17537801]; NOTCH2 [PMID 10958687]; NOTCH3 [PMID 11006133]